FMNL3 (formin-like 3)
Signalling relations curated in SPIKE. Organism: Homo sapiens.

- Interacts with: PRPF40A (IP) [PMID 15231748, 16713569]